Automatic matches of the figure's words to Homo sapiens gene names (unchecked): EDN1, EDNRB, ECE2, ECE1

Caption: ET-1 is synthesized in human endothelial cells by a dual secretory pathway. ET-1 is continuously released from the small vesicles of the constitutive pathway to interact with ET receptors to contribute to vasomotor tone. ET-1 is also released from the regulated pathway in response to external stimuli from Weibel-Palade bodies that are unique to endothelial cells. In the human vasculature, ET-1 released abluminally from endothelial cells, interacts mainly with ETA receptors on the underlying smooth muscle, with a small population of ETB receptors also mediating constriction in some but not all vessels. In animals, vasoconstriction can be via ETB or a mixture of both depending on the vascular bed. The ET-1/ETA complex undergoes internalization to the endosome before recycling of the receptor to the cell surface and provides a mechanism whereby ETA antagonist can reverse an ET-1 response. Some ET-1 may also interact with endothelial ETB receptors in an autocrine manner and limit the constrictor response by the release of vasodilators such as nitric oxide. ET-1/ETB complex is internalized and degraded to the lysosome; as a result ETB antagonists are unable to displace receptor bound ligand. Low levels of ET-1 and Big ET-1 that has escaped conversion can also be detected in the plasma. Big ET-1 can also undergo further conversion by smooth muscle ECE to the mature peptide.
Paper: Endothelin. Anthony P. Davenport, et al. Pharmacol Rev. 2016 Apr;68(2):357-418. PMC4815360, F4
Pathway figure: ET-1 is synthesized in human endothelial cells by a dual secretory pathway
